oxepinamide D biosynthetic gene cluster (FunBGCs FBGC00569)

Organism: Aspergillus ustus 3.3904
Core enzymes: NRPS

Genes, in cluster order
- opaC2 (HK57_00501; KIA75686.1; 459 aa, +): FAD-dependent monooxygenase OpaC2
- opaB2 (HK57_00502; KIA75687.1; 522 aa, -): cytochrome P450 monooxygenase OpaB2
- opaA2 (HK57_00503; KIA75688.1; 3905 aa, +): nonribosomal peptide synthetase OpaA2
- opaD2 (HK57_00504; KIA75689.1; 584 aa, +): major facilitator superfamily transporter OpaD2

References: PMID 33656898, doi:10.1021/acs.orglett.1c00166